Organism: Mus musculus
Source: PhosphoSitePlus regulatory sites

Modified sites with a known effect (1):
- Y220 phosphorylation: FKDDPQLyQEIRERG | function: activity, induced; protein conformation | process: cell motility, induced | PMID 33597305

Protein: Arhgef16 (Rho guanine nucleotide exchange factor 16)
Protein type: GEF; GEF, Rac/Rho; Motility/polarity/chemotaxis
UniProt: Q3U5C8
